MNXR193111: reaction in the MetaNetX namespace

Reaction: 2 PMF [side 1] + menaquinol-9 [side 1] = 2 PMF [side 2] + menaquinone-9 [side 1] + 2 e(-) [side 1]
Not balanced or not checked. Transport between compartments.

The same reaction in each source database:
- MetaCyc RXN-21413: menaquinone-9 [inside] + 2 H+ [outside] + 2 E- [inside] => menaquinol-9 [inside]
